2-methylketone biosynthesis (MetaCyc pathway)

6 reactions in ModelSEED biochemistry, ordered through shared intermediates.

1. H2O + 3-oxotetradecanoyl-acp <=> H+ + ACP + 3-oxo-myristate
  unnamed reaction, rxn43089
2. H+ + 3-oxo-myristate => CO2 + 2-tridecanone
  RXN-11669.c, rxn22039; EC 4.1.1.-
3. H2O + 3-oxododecanoyl-acp <=> H+ + 3-Oxododecanoate + ACP
  unnamed reaction, rxn45372
4. H+ + 3-Oxododecanoate => CO2 + 2-Undecanone
  3-Oxododecanoate carboxy-lyase, rxn02661; EC 4.1.1.56
5. H2O + 3-oxohexadecanoyl-acp <=> H+ + ACP + 3-keto palmitic acid
  3-oxo-hexadecanoyl-ACP hydrolase, rxn48024
6. H+ + 3-keto palmitic acid => CO2 + 2-pentadecanone
  unnamed reaction, rxn41223; EC 4.1.1.56

Classes: Metabolic Clusters; Generation of Precursor Metabolite and Energy; Secondary Metabolite Biosynthesis